DPY19L2P4 (Homo sapiens): relations recorded in Comparative Toxicogenomics Database

DPY19L2P4 is affected by FREE Fe [PMID 20368581]; Iron [PMID 20368581]; aflatoxin B1 [PMID 27153756]; benzo[a]pyrene [PMID 27901495]; bisphenol A [PMID 31715268]; silicon dioxide [PMID 23806026].